ARID4A (AT rich interactive domain 4A (RBP1-like))
Signalling relations curated in SPIKE. Organism: Homo sapiens.

Upstream: ATR regulates (effect not stated) ARID4A by phosphorylation. Stokes et al (Comb Lab) [Stokes 2007, PMID 18077418]
Interacts with: HDAC3 (IP) [PMID 10490602]; RB1 (IP) [PMID 10490602]; BRMS1 (Y2H) [PMID 17145710]; HDAC2 (IP) [PMID 10490602]; HDAC1 (IP) [PMID 10490602]